3-benzoylpyridine
Rattus norvegicus, Comparative Toxicogenomics Database, MeSH C040916

3-benzoylpyridine results in increased expression of mRNA:
- Cyp2b1, Cyp2b2 (PMID 16125621)
